Palmitoyltransferase ZDHHC9 (gene ZDHHC9, UniProt Q9Y397, HMDBP12033, locus Xq26.1); also called Zinc finger DHHC domain-containing protein 9, Zinc finger protein 379, Zinc finger protein 380, DHHC-9, DHHC9

Organism: Homo sapiens
EC: 2.3.1.225
Specific function: The ZDHHC9-GOLGA7 complex is a palmitoyltransferase specific for HRAS and NRAS.

Reactions:
Palmityl-CoA+protein-cysteine = S-palmitoyl protein + Coenzyme A (experimental data)

Associated metabolites:
Palmityl-CoA; Coenzyme A

Gene Ontology:
Cellular component: integral to membrane; endoplasmic reticulum membrane; Golgi membrane; Golgi apparatus
Molecular function: metal ion binding; zinc ion binding; transferase activity, transferring acyl groups